V3Fuc-nLc6Cer (cpd21574) in ModelSEED biochemistry

formula C50H83N3O37R2, charge 0; SMILES *C(=O)N[C@@H](CO[C@@H]1O[C@H](CO)[C@@H](O[C@@H]2O[C@H](CO)[C@H](O)[C@H](O[C@@H]3O[C@H](CO)[C@@H](O[C@@H]4O[C@H](CO)[C@H](O)[C@H](O[C@@H]5O[C@H](CO)[C@@H](O[C@@H]6O[C@H](CO)[C@H](O)[C@H](O)[C@H]6O)[C@H](O[C@@H]6O[C@@H](C)[C@@H](O)[C@@H](O)[C@@H]6O)[C@H]5NC(C)=O)[C@H]4O)[C@H](O)[C@H]3NC(C)=O)[C@H]2O)[C@H](O)[C@H]1O)[C@@H](*)O

Synonyms: beta-D-Galp-(1->4)-[alpha-L-Fucp-(1->3)]-beta-D-GlcpNAc-(1->3)-beta-D-Galp-(1->4)-beta-D-GlcpNAc-(1->3)-beta-D-Galp-(1->4)-beta-D-Glcp-(1<->1')-Cer; beta-D-galactosyl-(1->4)-[alpha-L-fucosyl-(1->3)]-N-acetyl-beta-D-glucosaminyl-(1->3)-beta-D-galactosyl-(1->4)-N-acetyl-beta-D-glucosaminyl-(1->3)-beta-D-galactosyl-(1->4)-beta-D-glucosyl-(1<->1')-ceramide

KEGG G00089; ChEBI 90360

Formed in:
- GDP-L-fucose + nLc6Cer <=> GDP + V3Fuc-nLc6Cer (rxn39595)
- GDP-beta-L-fucose + beta-D-galactosyl-(1->4)-N-acetyl-beta-D-glucosaminyl-(1->3)-beta-D-galactosyl-(1->4)-N-acetyl-beta-D-glucosaminyl-(1->3)-beta-D-galactosyl-(1->4)-beta-D-glucosyl-(1<->1')-ceramide <=> GDP + H+ + V3Fuc-nLc6Cer (rxn52608)
Consumed in:
- GDP-L-fucose + V3Fuc-nLc6Cer <=> GDP + V3Fuc,III3Fuc-nLc6Cer (rxn39657)
- CMP-N-acetylneuraminate + V3Fuc-nLc6Cer <=> CMP + (Gal)3(Glc)1(GlcNAc)2(LFuc)1(Neu5Ac)1(Cer)1 (rxn39663)